GlcNAc-(1->4)-MurNAc(oyl-L-Ala-gamma-D-iGln-L-Lys-D-Ala)-diphosphoundecaprenol (cpd23340) in ModelSEED biochemistry

formula C91H150N8O24P2, charge -2, mass 1802.0; SMILES CC(=O)N[C@H]1[C@H](O[C@H]2[C@H](O[C@H](C)C(=O)N[C@@H](C)C(=O)N[C@H](CCC(=O)N[C@@H](CCCC[NH3+])C(=O)N[C@H](C)C(=O)[O-])C(N)=O)[C@@H](NC(C)=O)[C@@H](OP(=O)([O-])OP(=O)([O-])OC/C=C(/C)CC/C=C(/C)CC/C=C(/C)CC/C=C(/C)CC/C=C(/C)CC/C=C(/C)CC/C=C(/C)CC/C=C(/C)CC/C=C(\C)CC/C=C(\C)CCC=C(C)C)O[C@@H]2CO)O[C@H](CO)[C@@H](O)[C@@H]1O; InChIKey JJUKOFTUAPCZJL-DLESYFLSSA-L

Synonyms: N-acetyl-muramoyl-(tetrapeptide)-N-acetylglucosamine-diphosphoundecaprenol; N-acetylmuramoyl-L-alanyl-D-isoglutaminyl-L-lysyl-D-alanyl-diphosphoundecaprenyl-N-acetylglucosamine; Und-PP-beta-D-GlcNAc-(1->4)-MurNAc-L-Ala-gamma-D-iGln-L-Lys-D-Ala; beta-D-GlcNAc-(1->4)-MurNAc(oyl-L-Ala-gamma-D-iGln-L-Lys-D-Ala)-PP-Und; ditrans,octacis-undecaprenyldiphospho-N-acetyl-(N-acetylglucosaminyl)muramoyl-L-alanyl-gamma-D-isoglutaminyl-L-lysyl-D-alanine; undecaprenyl-pyrophosphoryl-MurNAc-(tetrapeptide)-N-acetylglucosamine

MetaCyc CPD-12305

Formed in:
- H2O + GlcNAc-(1->4)-MurNAc(oyl-L-Ala-gamma-D-iGln-L-Lys-D-Ala-D-Ala)-diphosphoundecaprenol <=> D-Alanine + GlcNAc-(1->4)-MurNAc(oyl-L-Ala-gamma-D-iGln-L-Lys-D-Ala)-diphosphoundecaprenol (rxn57077)
Consumed in:
- ATP + D-Aspartate + GlcNAc-(1->4)-MurNAc(oyl-L-Ala-gamma-D-iGln-L-Lys-D-Ala)-diphosphoundecaprenol <=> ADP + Phosphate + H+ + N-acetylmuramoyl-L-alanyl-D-isoglutaminyl-N-(beta-D-asparatyl)-L-lysyl-D-alanine-diphosphoundecaprenyl-N-acetylglucosamine (rxn21655, EC 6.3.1.12)
- H2O + GlcNAc-(1->4)-MurNAc(oyl-L-Ala-gamma-D-iGln-L-Lys-D-Ala)-diphosphoundecaprenol => NH3 + N-acetylmuramoyl-L-alanyl-D-glutamyl-L-lysyl-D-alanine-diphosphoundecaprenyl-N-acetylglucosamine (rxn21656)
- H2O + GlcNAc-(1->4)-MurNAc(oyl-L-Ala-gamma-D-iGln-L-Lys-D-Ala)-diphosphoundecaprenol <=> D-Alanine + Und-PP-[beta-D-GlcNAc-(1->4)]-MurNAc-L-Ala-gamma-D-iGln-L-Lys (rxn58864)